MNXR105708: Y+LAT2 Utilized transport

Reaction: Na(+) (MNXM27) [side 1] + L-methionine (MNXM738804) [side 2] + L-tyrosine (MNXM76) [side 1] = Na(+) (MNXM27) [side 2] + L-methionine (MNXM738804) [side 1] + L-tyrosine (MNXM76) [side 2]
Mass and charge balanced. Transport between compartments.
Compounds:
- Na(+) (MNXM27; chebi:29101), Na, charge 1, SMILES [Na+]
- L-methionine (MNXM738804; chebi:57844), C5H11NO2S, charge 0, SMILES CSCC[C@H]([NH3+])C(=O)[O-]
- L-tyrosine (MNXM76; chebi:58315), C9H11NO3, charge 0, SMILES [NH3+][C@@H](CC1=CC=C(O)C=C1)C(=O)[O-]

The same reaction in each source database:
- BiGG r1781 (Y+LAT2 Utilized transport): Sodium [cytosol] + L-Tyrosine [cytosol] + L-Methionine [extracellular] = L-Methionine [cytosol] + Sodium [extracellular] + L-Tyrosine [extracellular]
- VMH r1781: Sodium [extracellular] + L-methionine [cytosol] + L-tyrosine [extracellular] => Sodium [cytosol] + L-tyrosine [cytosol] + L-methionine [extracellular]
